Biosynthesis of speibonoxamine, desoxy-desferrioxamine D1, desferrioxamine D1, desferrioxamine B and 3 more in Kribbella speibonae

Organism: Kribbella speibonae (NCBI taxon 1572660)
Biosynthetic class: other
Locus: SJJY01000002.1, positions 1419402-1426027. Evidence linking the locus to the compound: Homology-based prediction [doi:10.3390/molecules25132979]
Annotation: completeness unknown, quality questionable.

Compounds
- speibonoxamine: C27H50N6O6, 554.3792 Da; SMILES CC(=O)NCCCCCNC(=O)CCC(=O)NCCCCCNC(=O)CCC(=O)NCCCCCNC(C)=O; bioactivity: Other; structure evidence: Mass spectrometry [doi:10.3390/molecules25132979]; database ids npatlas:NPA033338
- desoxy-desferrioxamine D1: C27H50N6O8, 586.3690 Da; SMILES CC(=O)NCCCCCNC(=O)CCC(=O)N(O)CCCCCNC(=O)CCC(=O)N(O)CCCCCNC(C)=O; bioactivity: Other; structure evidence: Mass spectrometry [doi:10.3390/molecules25132979]; database ids npatlas:NPA033339
- desferrioxamine D1: C27H50N6O9, 602.3639 Da; SMILES CC(=O)NCCCCCN(C(=O)CCC(=O)NCCCCCN(C(=O)CCC(=O)NCCCCCN(C(=O)C)O)O)O; bioactivity: Other; structure evidence: MS/MS [doi:10.3390/molecules25132979]; database ids pubchem:10008761
- desferrioxamine B: C25H48N6O8, 560.3534 Da; SMILES CC(=O)N(CCCCCNC(=O)CCC(=O)N(CCCCCNC(=O)CCC(=O)N(CCCCCN)O)O)O; structure evidence: MS/MS [doi:10.3390/molecules25132979]; database ids npatlas:NPA009012
- didesoxy-desferrioxamine D1: C27H50N6O7, 570.3728 Da; SMILES CC(NCCCCCNC(CCC(NCCCCCNC(CCC(N(O)CCCCCNC(C)=O)=O)=O)=O)=O)=O; structure evidence: MS/MS [doi:10.3390/molecules25132979]
- desoxy-desferrioxamine B: C25H48N6O7, 544.3575 Da; SMILES CC(NCCCCCNC(CCC(N(O)CCCCCNC(CCC(N(O)CCCCCN)=O)=O)=O)=O)=O; structure evidence: MS/MS [doi:10.3390/molecules25132979]
- didesoxy-desferrioxamine B: C25H48N6O6, 528.3635 Da; SMILES CC(NCCCCCNC(CCC(N(O)CCCCCNC(CCC(NCCCCCN)=O)=O)=O)=O)=O; structure evidence: MS/MS [doi:10.3390/molecules25132979]

Enzyme order: SpbA->SpbB->SpbC->SpbD|SpbE => desferrioxamine D1 (CC(=O)NCCCCCN(C(=O)CCC(=O)NCCCCCN(C(=O)CCC(=O)NCCCCCN(C(=O)C)O)O)O), major product in a mixture with several other minor ones [doi:10.3390/molecules25132979]

Genes, in cluster order
- E0H58_16210 (TCC25647.1): hypothetical protein
- E0H58_16215 (TCC25648.1): hypothetical protein. predicted role: biosynthetic, additional
- E0H58_16220 (TCC25649.1): hypothetical protein
- E0H58_16225 (TCC25650.1): hypothetical protein
- E0H58_16230 (TCC25651.1): IucA/IucC family protein. predicted role: biosynthetic; domains IucA_IucC
- E0H58_16235 (TCC25652.1): lysine 6-monooxygenase. predicted role: biosynthetic, additional
- E0H58_16240 (TCC25833.1): N-acetyltransferase. predicted role: biosynthetic, additional
- E0H58_16245 (TCC25653.1): siderophore synthetase. predicted role: biosynthetic; domains IucA_IucC
- E0H58_16250 (TCC25654.1): aminotransferase class V-fold PLP-dependent enzyme. predicted role: biosynthetic, additional; domain order Beta_elim_lyase

References: PMID 32610457, doi:10.3390/molecules25132979